dTDP-alpha-D-desosamine (cpd04036) in ModelSEED biochemistry

formula C18H30N3O13P2, charge -1, mass 558.0; SMILES Cc1cn([C@H]2C[C@H](O)[C@@H](COP(=O)([O-])OP(=O)([O-])O[C@H]3O[C@H](C)C[C@H]([NH+](C)C)[C@H]3O)O2)c(=O)[nH]c1=O; InChIKey FFPCARSBUVGIOB-BKRCCOPCSA-M

Synonyms: dTDP-3-dimethylamino-3,4,6-trideoxy-D-glucose; dTDP-3-dimethylamino-3,4,6-trideoxy-alpha-D-glucopyranose; dTDP-3-dimethylamino-3,4,6-trideoxy-alpha-D-glucose; dTDP-3-dimethylazaniumyl-3,4,6-trideoxy-alpha-D-glucose anion; dTDP-3-dimethylazaniumyl-3,4,6-trideoxy-alpha-D-glucose(1-); dTDP-D-desosamine; dTDP-D-desosamine(1-); dTDP-alpha-D-desosamine anion

KEGG C11911; MetaCyc CPD-13776; ChEBI 63260

Formed in:
- 2 S-Adenosyl-L-methionine + dTDP-3-amino-3,4,6-trideoxy-alpha-D-glucose <=> 2 S-Adenosyl-homocysteine + 2 H+ + dTDP-alpha-D-desosamine (rxn03814, EC 2.1.1.234)
- 2 S-Adenosyl-L-methionine + dTDP-3-amino-3,4,6-trideoxy-D-glucose <=> 2 S-Adenosyl-homocysteine + 2 H+ + dTDP-alpha-D-desosamine (rxn14328)
- 2 S-Adenosyl-L-methionine + dTDP-3-amino-3,4,6-trideoxy-alpha-D-glucopyranose <=> 2 S-Adenosyl-homocysteine + 2 H+ + dTDP-alpha-D-desosamine (rxn23167, EC 2.1.1.234)
Consumed in:
- 3-O-Mycarosylerythronolide B + dTDP-alpha-D-desosamine <=> H+ + dTDP + Erythromycin D (rxn03820, EC 2.4.1.278)
- dTDP-alpha-D-desosamine + L-Oleandrosyl-oleandolide <=> H+ + dTDP + Romicil (rxn39725)
- dTDP-alpha-D-desosamine + 10-Deoxymethynolide <=> H+ + dTDP + YC-17 (rxn39726, EC 2.4.1.277)
- dTDP-alpha-D-desosamine + Narbonolide <=> H+ + dTDP + Narbomycin (rxn39727)
- dTDP-alpha-D-desosamine + Protomycinolide IV <=> H+ + dTDP + Mycinamicin VIII (rxn43802)
- dTDP-alpha-D-desosamine + Tylactone <=> H+ + dTDP + 20-deoxo-20-dihydro-12,13-deepoxyrosamicin (rxn43987)